iPC815: Lipopolysaccharide Biosynthesis / Recycling
Organism: Yersinia pestis CO92
29 reactions and 23 genes.

reaction | equation | compartment | EC | gene rule | PMID
Core oligosaccharide lipid A transport via ABC system (periplasm) | ATP [cytosol] + Core oligosaccharide lipid A [cytosol] + H2O [cytosol] -> ADP [cytosol] + Core oligosaccharide lipid A [periplasm] + H+ [cytosol] + Phosphate [cytosol] | several | - | msbA | -
Core oligosaccharide lipid A transport via vector (periplasm to extracellular) | Core oligosaccharide lipid A [periplasm] -> Core oligosaccharide lipid A [extracellular space] | several | - | - | -
4-amino-4-deoxy-L-arabinotransferase (LPS lipid A modification, periplasmic face of membrane)) | Core oligosaccharide lipid A + Undecaprenyl phosphate-4-amino-4-deoxy-L-arabinose -> 4-Amino-4-deoxy-L-arabinose modified core oligosaccharide lipid A + Undecaprenyl phosphate | periplasm | - | arnT | -
Arabinose modified core oligosaccharide lipid A transport via vector (periplasm to extracellular) | 4-Amino-4-deoxy-L-arabinose modified core oligosaccharide lipid A [periplasm] -> 4-Amino-4-deoxy-L-arabinose modified core oligosaccharide lipid A [extracellular space] | several | - | - | -
Enterobacterial common antigen transferase (flippase, cytoplasm to periplasm) | Undecaprenyl-diphospho N-acetylglucosamine-N-acetylmannosaminuronate-N-acetamido-4,6-dideoxy-D-galactose [cytosol] -> Undecaprenyl-diphospho N-acetylglucosamine-N-acetylmannosaminuronate-N-acetamido-4,6-dideoxy-D-galactose [periplasm] | several | - | wzxE | -
Enterobacterial common antigen polymerase (periplasm) | 2 Undecaprenyl-diphospho N-acetylglucosamine-N-acetylmannosaminuronate-N-acetamido-4,6-dideoxy-D-galactose -> (enterobacterial common antigen)x2 undecaprenyl-diphosphate + H+ + Undecaprenyl diphosphate | periplasm | - | wzyE and wzzE | -
Enterobacterial common antigen polymerase (periplasm) | (enterobacterial common antigen)x2 undecaprenyl-diphosphate + Undecaprenyl-diphospho N-acetylglucosamine-N-acetylmannosaminuronate-N-acetamido-4,6-dideoxy-D-galactose -> (enterobacterial common antigen)x3 undecaprenyl-diphosphate + H+ + Undecaprenyl diphosphate | periplasm | - | wzyE and wzzE | -
Enterobacterial common antigen polymerase (periplasm) | (enterobacterial common antigen)x3 undecaprenyl-diphosphate + Undecaprenyl-diphospho N-acetylglucosamine-N-acetylmannosaminuronate-N-acetamido-4,6-dideoxy-D-galactose -> (enterobacterial common antigen)x4 undecaprenyl-diphosphate + H+ + Undecaprenyl diphosphate | periplasm | - | wzyE and wzzE | -
D-glycero-D-manno-heptose 7-phosphate kinase | ATP + D-Glycero-D-manno-heptose 7-phosphate -> ADP + D-Glycero-D-manno-heptose 1,7-bisphosphate + H+ | cytosol | - | hldE | -
D-glycero-D-manno-heptose 1,7-bisphosphate phosphatase | D-Glycero-D-manno-heptose 1,7-bisphosphate + H2O -> D-Glycero-D-manno-heptose 1-phosphate + Phosphate | cytosol | - | gmhB | -
D-glycero-D-manno-hepose 1-phosphate adenyltransferase | ATP + D-Glycero-D-manno-heptose 1-phosphate + H+ -> ADP-D-glycero-D-manno-heptose + Diphosphate | cytosol | 2.7.7.70 | hldE | -
ADP-D-glycero-D-manno-heptose epimerase | ADP-D-glycero-D-manno-heptose -> ADP-L-glycero-D-manno-heptose | cytosol | 5.1.3.20 | rfaD | -
3-deoxy -D-manno-octulosonic -acid 8-phosphate synthase | D-Arabinose 5-phosphate + H2O + Phosphoenolpyruvate -> 3-Deoxy-D-manno-octulosonate 8-phosphate + Phosphate | cytosol | 2.5.1.55 | kdsA | -
3-deoxy-manno-octulosonate-8-phosphatase | H2O + 3-Deoxy-D-manno-octulosonate 8-phosphate -> 3-Deoxy-D-manno-2-octulosonate + Phosphate | cytosol | 3.1.3.45 | kdsC | -
3-deoxy-manno-octulosonate cytidylyltransferase | CTP + 3-Deoxy-D-manno-2-octulosonate -> CMP-3-deoxy-D-manno-octulosonate + Diphosphate | cytosol | 2.7.7.38 | kdsB | -
3-deoxy-D-manno-octulosonic acid transferase | CMP-3-deoxy-D-manno-octulosonate + 2,3,2'3'-Tetrakis(beta-hydroxymyristoyl)-D-glucosaminyl-1,6-beta-D-glucosamine 1,4'-bisphosphate -> CMP + H+ + KDO-lipid IV(A) | cytosol | 2.4.99.12 | waaA | -
3-deoxy-D-manno-octulosonic acid transferase | CMP-3-deoxy-D-manno-octulosonate + KDO-lipid IV(A) -> CMP + H+ + KDO(2)-lipid IV(A) | cytosol | 2.4.99.13 | waaA | -
KO-KDO tetra-acyl lipid A synthesis from KDO2 tetra-acyl lipid A | 2-Oxoglutarate + KDO(2)-lipid IV(A) + O2 -> CO2 + KO-KDO-LIPID A + Succinate | cytosol | - | kdoO | -
UDP-N-acetylglucosamine acyltransferase | (R)-3-Hydroxytetradecanoyl-[acyl-carrier protein] + UDP-N-acetyl-D-glucosamine <-> Acyl carrier protein + UDP-3-O-(3-hydroxytetradecanoyl)-N-acetylglucosamine | cytosol | 2.3.1.129 | acpP and lpxA | -
UDP-3-O-acetylglucosamine deacetylase | H2O + UDP-3-O-(3-hydroxytetradecanoyl)-N-acetylglucosamine -> Acetate + UDP-3-O-(3-hydroxytetradecanoyl)-D-glucosamine | cytosol | 3.5.1.108 | lpxC | -
UDP-3-O-(3-hydroxymyristoyl)glucosamine acyltransferase | (R)-3-Hydroxytetradecanoyl-[acyl-carrier protein] + UDP-3-O-(3-hydroxytetradecanoyl)-D-glucosamine -> Acyl carrier protein + H+ + UDP-2,3-bis(3-hydroxytetradecanoyl)glucosamine | cytosol | 2.3.1.191 | lpxD | -
Lipid A disaccaride synthase | 2,3-Bis(3-hydroxytetradecanoyl)-beta-D-glucosaminyl 1-phosphate + UDP-2,3-bis(3-hydroxytetradecanoyl)glucosamine -> H+ + Lipid A Disaccharide + UDP | cytosol | 2.4.1.182 | lpxB | -
Tetraacyldisaccharide 4'kinase | ATP + Lipid A Disaccharide -> ADP + H+ + 2,3,2'3'-Tetrakis(beta-hydroxymyristoyl)-D-glucosaminyl-1,6-beta-D-glucosamine 1,4'-bisphosphate | cytosol | 2.7.1.130 | lpxK | -
UDP-sugar hydrolase | H2O + UDP-2,3-bis(3-hydroxytetradecanoyl)glucosamine -> 2 H+ + 2,3-Bis(3-hydroxytetradecanoyl)-beta-D-glucosaminyl 1-phosphate + UMP | cytosol | 3.6.1.54 | YPO_RS16345 | -
UDP-glucuronate C-4'' decarboxylase | NAD+ + UDP-D-glucuronate -> CO2 + NADH + UDP-4-keto-pyranose | cytosol | 1.1.1.305 | arnA | -
UDP-4''-ketopentose:UDP-4-amino-4-deoxy-L-arabinose aminotransferase | L-Glutamate + UDP-4-keto-pyranose <-> 2-Oxoglutarate + Uridine 5''-diphospho-{beta}-4-deoxy-4-amino-L-arabinose | cytosol | 2.6.1.87 | arnB | -
KO-KDO penta-acyl lipid A synthesis from KDO2 penta-acyl lipid A | 2-Oxoglutarate + KDO2-(lauroyl)-lipid4 + O2 -> CO2 + KO-KDO-pentaacyl-lipid4 + Succinate | cytosol | - | kdoO | -
UDP-L-Ara4N formyltransferase | 10-Formyltetrahydrofolate + Uridine 5''-diphospho-{beta}-4-deoxy-4-amino-L-arabinose -> H+ + 5,6,7,8-Tetrahydrofolate + Uridine 5''-diphospho-{beta}-4-deoxy-4-formamido-L-arabinose | cytosol | 2.1.2.13 | arnA | -
Undecaprenyl phosphate-L-Ara4FN transferase | Undecaprenyl phosphate + Uridine 5''-diphospho-{beta}-4-deoxy-4-formamido-L-arabinose -> Undecaprenyl phosphate-4-amino-4-formyl-L-arabinose + UDP | cytosol | - | arnC | -